Organism: Homo sapiens
Assembly: Heterododecamer

Components:
- SUN1 (SUN domain-containing protein 1, UniProt O94901), 6 copies
- SYNE1 (Nesprin-1, UniProt Q8NF91), 6 copies

PDB structures: 6R15
Evidence: physical interaction evidence used in manual assertion (ECO:0000353); intact:EBI-6163229
References: PMID 33393904, PMID 22632968

Complex: LINC complex, SUN1-SYNE1 variant
Complex Portal accession: CPX-7668
Also called: Linker of Nucleoskeleton and Cytoskeleton complex; SUN1-Nesperin-1 complex; SUN1-KASH1 complex

Forms immediately below the outer nuclear membrane and traverses the nuclear envelope to mechanically couple cytoskeletal and nuclear components across the nuclear envelope, allowing the transmission of force. Links the nuclear lumen to cytoplasmic microtubules during meiosis with SYNE1 interacting with the actin cytoskeleton via N-terminal actin binding domains.

Properties: Forms a 6:6 complex in which two constituent 3:3 complexes, two SUN trimers and three KASH dimers, are joined by a hinge formed by SUN's trimeric C-terminal heads interacting head-to-head..SUN proteins cross the approximately 50 nm peri-nuclear space and the inner nuclear membrane, enabling their N-termini to bind to nuclear structures. KASH domain proteins cross the outer nuclear membrane and have large cytoplasmic extensions to enable their N-termini to bind to the cytoskeleton. Higher order assemblies allow the formation of a branched LINC complex network

Gene Ontology: meiotic nuclear membrane microtubule tethering complex (GO:0034993); cytoskeleton-nuclear membrane anchor activity (GO:0140444)